L-proline biosynthesis in Klebsiella pneumoniae subsp. pneumoniae (strain ATCC 700721 / MGH 78578)

Class: Amino-acid biosynthesis

Sub-pathway: L-glutamate 5-semialdehyde from L-glutamate
Step 1 of 2: Glutamate 5-kinase, gene proB (KPN78578_02720), UniProt A6T562, EC 2.7.2.11
  L-glutamate + ATP = L-glutamyl 5-phosphate + ADP [RHEA:14877]
  Location: Cytoplasm
  Evidence for the pathway: by sequence model
Step 2 of 2: Gamma-glutamyl phosphate reductase, gene proA (KPN78578_02710), UniProt A6T561, EC 1.2.1.41
  L-glutamate 5-semialdehyde + phosphate + NADP(+) = L-glutamyl 5-phosphate + NADPH + H(+) [RHEA:19541]
  Location: Cytoplasm
  Function: Catalyzes the NADPH-dependent reduction of L-glutamate 5-phosphate into L-glutamate 5-semialdehyde and phosphate. The product spontaneously undergoes cyclization to form 1-pyrroline-5-carboxylate.
  Evidence for the pathway: by sequence model
